ADAMTS6
Organism: Homo sapiens
Identifier: Q9UKP5
Protein name: A disintegrin and metalloproteinase with thrombospondin motifs 6

Regulation collected from pathway and interaction resources:
1. AR (Androgen receptor) regulates transcription of ADAMTS6 [HTRIdb; PMID 20610535]
2. FOXP3 (Forkhead box protein P3) regulates transcription of ADAMTS6 [HTRIdb; PMID 20554955]
3. hsa-miR-221 targets the mRNA of ADAMTS6 [miRTarBase; PMID 27542224]

Intercellular roles and location: ecm, ecm regulator, extracellular, receptor, secreted, secreted enzyme, secreted peptidase